EC 3.1.3.16: protein-serine/threonine phosphatase (BRENDA) (part 11 of 30)
Reaction: [a protein]-serine/threonine phosphate + H2O = [a protein]-serine/threonine + phosphate

Activators (+) (continued):
- protamine (in the presence of ammoniumsulfate); Zea mays [Awotunde 2000]
- PTPase activator (PTPase activator acts like a chaperone directly affecting the activity of PP2Ac); Homo sapiens [Eichhorn 2009]
- rabbit liver glycogen (1 mg/ml, 30°C, pH 7.5, 119% relative activity with histone as substrate); Bos taurus [Nakai 1974]
- Rac-GTP (stimualtion of PP5, molecular mechanism); Rattus norvegicus [Gentile 2006]
- Rcn1 (enhances calcineurin signaling when expressed at low levels); Saccharomyces cerevisiae [Hilioti 2004]
- RHOB GTPase (RAS-related small GTPase RHOB binds and activates the tumor suppressor PP2A, RHOB binds to the catalytic subunit of PP2A); Homo sapiens [Calvayrac 2018]
- sulfhydryl reagents (activation); Triticum aestivum [Sun 1989]
- TFIIF (a transcription factor that binds to the C-terminal domain); Homo sapiens [Cohen 2004]
- tris(2-carboxyethyl)-phosphine hydrochloride (phosphatase activity is increased to up to 49-62% by 0.3 mM); Rattus norvegicus [Foley 2007]
- UMP (1.4 mM, 30°C, pH 7.5, 102% relative activity with histone as substrate); Bos taurus [Nakai 1974]
- UTP (1.4 mM, 30°C, pH 7.5, 108% relative activity with histone as substrate); Bos taurus [Nakai 1974]
- Xylulose 5-phosphate (activation of a heterotrimeric phosphatase 2A catalyzing the dephosphorylation of fructose-6-phosphate,2-kinase:fructose-2,6-bisphosphatase); Rattus norvegicus [Nishimura 1995]

Inhibitors (-):
- 20 and 40 nM PPP3CA siRNA decreases PPP3CA protein levels by about 97% but not PPP2CA potein expression, knockdown of PPP3CA protein expression enhances vascular endothelial growth factor-beta, but not fibroblast growth factor 2-stimulated cell proliferation, knockdown of PPP3CA protein expression does not significantly affect vascular endothelial growth factor-induced mitogen-activated protein kinase 3/1 and phosphoinositide 3-kinase/v-akt murine thymoma viral oncogen homolog 1 phosphorylation, while attenuates fibroblast growth factor 2-induced mitogen-activated protein kinase 3/1 and phosphoinositide 3-kinase/v-akt murine thymoma viral oncogen homolog 1 phosphorylation; Homo sapiens [Wang 2008a]
- DNA damage 34, i.e. gADD34, and growth arrest disturb the binding of PP1 to p53; Mus musculus [Haneda 2004]
- IC50 of inhibitors for mutant PP1alpha catalytic subunits, overview; Homo sapiens [Gibbons 2005]
- PP5 protein expression is more than 90% inhibited by PP5 siRNA transfection; Homo sapiens [Kang 2009]
- Par-3 does not inhibit the enzymatic activity of PP1alpha; Mus musculus [Traweger 2008]
- Ppp5 is inhibited by an autoinhitory conformation formed by the N-terminal TPR domain and a C-terminal subdomain, structure and mechanism overview; Homo sapiens [Yang 2005]
- SCPL-1 is not inhibited by the typical phosphatase inhibitors NaF, BeCl2, AlCl3, and Na3VO4; Caenorhabditis elegans [Qadota 2008]
- about 2.4fold reduced expression in Arabidopsis thaliana mutants etr1 with altered gene expression of the ethylene signal transduction pathway; about 3fold reduced expression in Arabidopsis thaliana mutant aba2 with a mutation at the start of exon 2; Arabidopsis thaliana [Cheng 2009]
- activity is unaffected by other potential inhibitors or activators such as polyamines, heparin, cyclic nucleotides, Ca2+/calmodulin, tartrate, tetramisole, okadaic acid, microcystin LR, or sulfhydryl-modifying agents; Haloferax volcanii [Oxenrider 1993]
- addition of EGTA and vanadate to the assay does not affect the enzyme activity; Solanum lycopersicum [Baldwin 2008]
- calcineurin inhibition in fibroblasts and keratinocytes may be of influence on the overall functioning of the skin immune system. No inhibition of calcineurin by okadaic acid; Homo sapiens [Smit 2008]
- calcineurin inhibitor treatment optimization in patients treated with mixed immunosuppressive protocols, overview; Homo sapiens [Baczkowska 2009]
- calcineurin shows low sensitivity to inhibitory toxins such as okadaic acid and microcystin-LR, due to a divergent amino acid sequence in the beta12-beta33 loop of phosphatase PP1c; Homo sapiens [Hoffman 2017]
- fibrinogen binding to alphaIIbbeta3 during platelet adhesion decreases integrin-associated PP2A activity; Homo sapiens [Gushiken 2008]
- insensitive to inhibitor-2; Methanosarcina thermophila [Solow 1997]
- isozyme PP2 is insensitive to inhibitor-1 and inhibitor-2; Homo sapiens [Wang 2008c]
- isozyme PP5 contains an extended N-terminal domain with three tetratricopeptide repeat, TPR, motifs which possesses autoinhibitory function and are important for interaction with other proteins; Homo sapiens [Gallego 2005]
- knockout of Ste20-like kinase, Mst2, reduces the expression of the catalytic subunit of PP2A, RNAi silencing of Mst2 triggers a striking proteasome-dependent decrease in the levels of the catalytic subunit of PP2A. Mst2-dependent stabilization of PP2A-C is a posttranslational process likely involving a reduction in proteasome-dependent PP2A-C degradation; Mus musculus [Kilili 2010]
- knockout of Ste20-like kinase, Mst2, reduces the expression of the catalytic subunit of PP2A, RNAi silencing of Mst2 triggers a striking proteasome-dependent decrease in the levels of the catalytic subunit of PP2A. Treatment with the specific proteasome inhibitor lactacystin completely reverses the loss of HEI-193 cell PP2A-C incurred upon Mst2 RNAi. Mst2-dependent stabilization of PP2A-C is a posttranslational process likely involving a reduction in proteasome-dependent PP2A-C degradation; Homo sapiens [Kilili 2010]
- no inhibition by okadaic acid; Rattus norvegicus, Homo sapiens, Salmonella enterica [Plummer 2005, Yamaguchi 2005, Lai 2005]
- no inhibition by sanguinarine chloride at 0.05 mM. Poor inhibition by orthovanadate at 0.005-0.05 mM; Escherichia coli [Rajagopalan 2018]
- not inhibited by NIPP-1; Mus musculus [Taira 2013]
- not inhibited by NIPP-1 and inhibitor 2; Mus musculus [Haeseleer 2013]
- not inhibited by tautomycin or cyclosporin; Homo sapiens [Tao 2006]
- not inhibitory are okadaic acid, phosphoserine, phosphothreonine, phoshotyrosine; Lambdavirus lambda [Barik 1993]
- phosphorylation by cyclin-dependent kinases lower PP1 activity in vitro and vivo; Homo sapiens [Tanuma 2008]
- phosphorylation of PTPN12 at Ser19 changes its substrate interface, and by doing so, selectively decreases its activity toward the human epidermal growth factor receptor 2 (HER2)-pY1196 site, but not other HER2 phosphorylation sites or other known PTPN12 substrates, such as SRC, paxillin, PAK1,VAV2, p130Cas, FAK, and p190RhoGAP; Homo sapiens [Li 2018]
- phosphoserine-containing diphosphorylated peptides with the sequence pSXpY inhibit Wip1 phosphatase activity; PP2A and PP2Calpha are not significantly inhibited by the cyclic phosphopeptides c(MpSIpYVA) and c(M-L-2-amino-4-phosphono-4,4-difluorobutanoate-IpYVA); Homo sapiens [Yamaguchi 2006]
- protein phosphatase 2B is highly resistant to inhibition by okadaic acid; Homo sapiens [Xie 2009]
- protein phosphatase inhibitor II and cyclosporin A have no inhibitory effect on isozyme PP2A; Homo sapiens, Rattus norvegicus [Yi 2008]
- regulation of cellular PP1 by phosphorylation of the CPI-17 family, C-kinase-activated PP1 inhibitors. Mechanisms underlying PP1 inhibition and the kinase/PP1 cross-talk mediated by CPI-17 and its related proteins, PHI, KEPI, and GBPI, overview; Homo sapiens [Eto 2009]
- study of effects of D-glucose 6-phosphate on inhibitory compounds; study of effects of MgCl2 in presence of AMP, ADP, ATP, UMP, UDP, UTP, or citrate; Bos taurus [Nakai 1974]
- the hypothetic mechanisms of carcinogenesis include a direct effect of calcineurin inhibitors on keratinocytes, because topical calcineurin inhibits DNA repair and reduces apoptosis in epidermal keratinocytes; Homo sapiens [Thaci 2010]
- the recombinant Trx-His-tagged enzyme is not affected by 0.001 mM okadaic acid; Homo sapiens [Dai 2006]
- the residues at 407-456 also have an inhibitory effect on CaN A phosphatase activity in addition to the previously known autoinhibitory domain at 457-480; Bos taurus [Zuo 2010]
- toxins that bind and block the PP1 active site are lethal, thus, potential drugs that target PP1 must interact outside the PP1 active site. The REG1:PP1 holoenzyme (REG1 represents a PP1 regulatory protein that contains an RVxF-PhiPhi-Arg motif, such as PNUTS) is preferentially populated compared to the REG2:PP1 holoenzyme (REG2 is a PP1 regulatory protein with only an RVxF motif), because the affinity of REG1 for PP1 is much higher than REG2 for PP1. A drug that targets only the PhiPhi-Arg binding grooves will selectively displace the motifs in REG1 that bind at these sites, thereby reducing the affinity of REG1 for PP1 and, consequently, increase the likelihood of forming REG2:PP1 holoenzymes. In this way, dephosphorylation of REG1:PP1 substrates will decrease while REG2:PP1 holoenzymes will increase; Homo sapiens [Peti 2015]
- 1,3-bis(4-amino-2-methylquinolin-6-yl)urea; Homo sapiens [Rogers 2006]
- 1-(3-bromophenyl)-6-undecyl-1,3,5-triazinane-2,4-diimine; Homo sapiens [Rogers 2006]
- 1-[(ethylcarbamoyl)amino]-1-oxopropan-2-yl (3E)-3-(3,4-dimethoxybenzylidene)-2,3-dihydro-1H-cyclopenta[b]quinoline-9-carboxylate; Ebola virus sp. [Ilinykh 2014]
- 2-amino-4-methyl-N-naphthalen-2-ylpentanamide; Homo sapiens [Rogers 2006]
- 2-mercaptoethanol (phosphatase activity is decreased by 5 mM); Rattus norvegicus [Foley 2007]
- 3-hydroxy-3-methylglutaryl CoA; Rattus norvegicus, Bos taurus [Hegardt 1986, Reed 1987]
- 3-iodo-7-[(8-iodo-10-phenyl-5,10-dihydrophenazin-2-yl)amino]-5-phenylphenazin-5-ium; Homo sapiens [Rogers 2006]
- 4,4'-dipyridyl disulfide; Oryctolagus cuniculus [Lee 1985]
- 4-nitrophenyl phosphate (10 mM, 89% inhibition); Haloferax volcanii [Oxenrider 1993]
- 5,5',6,6',8,8'-hexahydroxy-2,2',3,3'-tetramethyl-2,2',3,3'-tetrahydro-4H,4'H-9,9'-bibenzo[g]chromene-4,4'-dione; Homo sapiens [Rogers 2006]
- 5,5'-dithiobis(2-nitrobenzoic acid); Oryctolagus cuniculus, Rattus norvegicus [Lee 1985, Oh 1997]
- 5,5'-methylene disalicylic acid (13% inhibition at 0.1 mM); Escherichia coli [Rajagopalan 2018]
- 6,6-dimethyl-1-[4-(4-phenylbutyl)phenyl]-1,3,5-triazinane-2,4-diimine; Homo sapiens [Rogers 2006]
- 6-(3,4-dichloro-phenyl)-4-(N,N-dimethylaminoethylthio)-2-phenyl-pyrimidine (i.e. CN585, noncompetitively and reversibly inhibits calcineurin activity, without affecting other Ser/Thr protein phosphatases or peptidyl prolyl cis/trans isomerases. The compound shows potent immunosuppressive effects by inhibiting NFAT nuclear translocation and transactivation, cytokine production, and T cell proliferation); Homo sapiens [Erdmann 2010]
- A23187 (reduces the Ca2+ level and thereby inhibits Ca2+-dependent calcineurin); Gallus gallus [Matta 2008]
- acetyl-CoA; Bos taurus [Reed 1987, Damuni 1987a]
- ADP; Busycotypus canaliculatus [Brooks 1996]
- ADP (1.4 mM, 30°C, pH 7.5, 55% remaining activity with glycogen synthase D as substrate and 12% with phosphorylase a); Bos taurus [Nakai 1974]
- AlF4-; Caenorhabditis elegans [Qadota 2008]
- alpha 4 protein (rapamycin has no effect on PP2A-C association with the inhibitor alpha 4 protein); Rattus norvegicus [Yoo 2008]
- AMP; Lambdavirus lambda [Zhou 1993]
- AMP (1.4 mM, 30°C, pH 7.5, 55% remaining activity with glycogen synthase D as substrate and 10% with phosphorylase a); Bos taurus [Nakai 1974]
- ATP; Rattus norvegicus, Bos taurus, Triticum aestivum, Oryctolagus cuniculus, Busycotypus canaliculatus [Hegardt 1986, Reed 1987, Damuni 1987a, Polya 1988, Waelkens 1987a, Tamura 1980b, Mumby 1980, Titanji 1977, Brooks 1996]
- ATP (1.4 mM, 30°C, pH 7.5, 47% remaining activity with glycogen synthase D as substrate and 15% with phosphorylase a); Bos taurus [Nakai 1974]
- ATP (phosphatases SMP-I and SMP-II); Meleagris gallopavo [Pato 1985]
- Aurin tricarboxylic acid (48% inhibition at 0.1 mM); Escherichia coli [Rajagopalan 2018]
- BeF3-; Caenorhabditis elegans [Qadota 2008]
- bovine serum albumin (1 mg/ml 30°C, pH 7.5, 95% remaining activity with glycogen synthase D and 92% with phosphorylase, in presence of 10 mg/ml 79% remaining activity with phosphorylase a as substrate); Bos taurus [Nakai 1974]
- c(M-L-2-amino-4-phosphono-4,4-difluorobutanoate-IpYVA); Homo sapiens [Yamaguchi 2006]
- C-terminally truncated nuclear inhibitor of protein phosphatase-1 (C-terminally truncated NIPP1 forms a hyperactive holoenzyme with PP1, rendering PP1 minimally phosphorylated on an inhibitory site); Homo sapiens [Tanuma 2008]
- Ca2+; Mycoplasmopsis synoviae [Menegatti 2015]
- Ca2+ (1 mM); Physcomitrium patens [Takezawa 2003]
- Ca2+ (degree of inhibition depends on concentration of Mg2+); Bos taurus [Klumpp 1998]
- Ca2+ (high concentrations); Busycotypus canaliculatus [Brooks 1996]
- CaCl2 (14 mM, 30°C, pH 7.5, with phosphorylase a as substrate, 50% remaining activity); Bos taurus [Nakai 1974]
- caffeic acid phenethyl ester (down-regulation of expression of PP2A catalytic subunit in cells treated with caffeic acid phenethyl ester at 48 h); Homo sapiens [Avci 2007]
- calyculin (IC50: 0.09 nM); Arabidopsis thaliana [Stubbs 2001]
- calyculin (moderate inhibition at 0.00001 mM); Homo sapiens [Cheng 2001]
- calyculin A; Rattus norvegicus, Methanosarcina thermophila, Dictyostelium discoideum, Homo sapiens, Bos taurus [Sayed 1997, Solow 1997, Andrioli 2003, Avci 2007, Jideama 2006, Kajino 2006, Ricotta 2008, Golden 2008b, Gushiken 2008, Zhang 2013, Peti 2013]
- calyculin A (inhibitor of isozymes PP1 and PP2A); Homo sapiens [Wang 2008c]
- calyculin A (inhibits PP1, PP4, PP5, and PP2A); Mus musculus [Gallego 2005]
- calyculin A (inhibits isozymes PP1, PP4, PP5, and PP2A); Homo sapiens [Gallego 2005]
- calyculin-A; Homo sapiens [Rubiolo 2012]
- cAMP (1 mM, 30°C, pH 7.5, 83% remaining activity with histone as substrate and 83% with phosphorylase a); Bos taurus [Nakai 1974]
- cantharidin; Neurospora crassa, Saccharomyces cerevisiae, Homo sapiens, Rattus norvegicus, Bos taurus, Arabidopsis thaliana [Szöör 1995, Pilecki 2000, Golden 2008b, Zhao 2008, Zhang 2013, Chen 2014]
- cantharidin (IC50: 0.13 mM); Saccharomyces cerevisiae [Zabrocki 2002]
- cantharidin (IC50: 60 nM); Arabidopsis thaliana [Stubbs 2001]
- cantharidin (antitumor agent from the chinese blister beetle, strong inhibition of PP4); Homo sapiens [Cohen 2005]
- cantharidine; Homo sapiens [Rubiolo 2012]
- cantheridin (strong inhibition at 0.005 mM); Homo sapiens [Cheng 2001]
- caspase-3-inhibitor (0.1 mM completely inhibits activity); Mus musculus [Belakavadi 2007]
- citrate; Rattus norvegicus [Hegardt 1986]
- citrate (1.4 mM, 30°C, pH 7.5, 68% remaining activity with glycogen synthase D as substrate); Bos taurus [Nakai 1974]
- Co2+; Lambdavirus lambda, Homo sapiens [Zhou 1993, Swiatek 2000]
- Co2+ (1 mM: 8% of enzyme activity); Saccharomyces cerevisiae [Zabrocki 2002]
- Co2+ (Mn2+-stimulated form); Oryctolagus cuniculus [Kramer 1987]
- CPI-17 (encoded by gene PPP1R14A, chromosome 19. Upon phosphorylation at Thr38, the 17 kDa PP1 inhibitor protein, CPI-17, selectively inhibits a specific form of PP1, myosin light chain phosphatase, which transduces multiple kinase signals into the phosphorylation of myosin II and other proteins. Phosphorylation of CPI-17 at Thr38 is necessary and sufficient to convert the protein into a potent MLCP inhibitor, mechanism, modeling, overview); Homo sapiens [Eto 2009]
- Cr2+; Lambdavirus lambda [Zhou 1993]
- creatine phosphate (60 mM); Homo sapiens [Ryan 2009]
- Cu2+; Lambdavirus lambda, Saccharolobus solfataricus, Pyrodictium abyssi, Mycoplasmopsis synoviae [Zhou 1993, Kennelly 1993, Mai 1998, Menegatti 2015]
- cyclic phosphopeptide c(M-L-2-amino-4-phosphono-4,4-difluorobutanoate-IpYVA) (inhibits only Wip1); Homo sapiens [Yamaguchi 2006]
- cyclic phosphopeptide c(MpSIpY); Homo sapiens [Yamaguchi 2006]
- cyclic phosphopeptide c(MpSIpYV); Homo sapiens [Yamaguchi 2006]
- cyclic phosphopeptide c(MpSIpYVA) (inhibits only Wip1); Homo sapiens [Yamaguchi 2006]
- cyclic phosphopeptide c(MpSIpYVAT); Homo sapiens [Yamaguchi 2006]
- cyclic phosphopeptide c(TDDEMpSIpYVAT); Homo sapiens [Yamaguchi 2006]
- cyclin-dependent kinase 2; Homo sapiens, Mus musculus [Liu 2006]
- cyclophilin; Homo sapiens [Cohen 2004]
- cyclosporin; Homo sapiens, Oryctolagus cuniculus [Cohen 2004, Hall 2006]
- cyclosporin (PP-2B); Homo sapiens [Hallaway 2000]
- cyclosporin (a calcineurin inhibitor, CNI, with potent impact on the success of organ transplantation. The compound is nephrotoxic and can cause renal dysfunction, which is an independent risk factor for graft loss and mortality after kidney transplantation, mechanisms and involved factors, detailed overview); Homo sapiens [Baczkowska 2009]

References:
[Lee 1985] Lee, E.Y.C.; Bai, G.; Deguzman, A.; Ganapathi, M.K.; Nemani, R.; Zheng, S.Y. Purification and properties of rabbit skeletal muscle protein phosphatases (1985), Adv. Protein Phosphatases, 1, 123-133.
[Pato 1985] Pato, M.D. Properties of the smooth muscle phosphatase from turkey gizzard (1985), Adv. Protein Phosphatases, 1, 367-382.
[Hegardt 1986] Hegardt, F.G. Regulation of rat liver HMG-CoA reductase by reductase kinase and the cytosolic and microsomal protein phosphatases (1986), Adv. Protein Phosphatases, 3, 1-30.
[Reed 1987] Reed, L.J.; Damuni, Z. Mitochondrial protein phosphatases (1987), Adv. Protein Phosphatases, 4, 59-76.
[Damuni 1987a] Damuni, Z.; Reed, L.J. Purification and characterization of a divalent cation-independent, spermine-stimulated protein phosphatase from bovine kidney mitochondria (1987), J. Biol. Chem., 262, 5133-5138.
[Kramer 1987] Kramer, G.; Chen, S.C.; Wollny, E.; Hardesty, B. Characterization of a high molecular weight phosphatase from rabbit reticulocytes (1987), Adv. Protein Phosphatases, 4, 269-292.
[Sun 1989] Sun, G.; Bailey, D.; Jones, M.W.; Markwell, J. Chloroplast thylakoid protein phosphatase is a membrane surface-associated activity (1989), Plant Physiol., 89, 238-243.
[Polya 1988] Polya, G.M.; Haritou, M. Purification and characterization of two wheat-embryo protein phosphatases (1988), Biochem. J., 251, 357-363.
[Waelkens 1987a] Waelkens, E.; Goris, P.A.; Merlevede, W. The polycation-stimulated protein phosphatases: regulation and specificity (1987), Adv. Enzyme Regul., 26, 241-270.
[Tamura 1980b] Tamura, S.; Kikuchi, H.; Kikuchi, K.; Hiraga, A.; Tsuiki, S. Purification and subunit structure of a high-molecular-weight phosphoprotein phosphatase (phosphatase II) from rat liver (1980), Eur. J. Biochem., 104, 347-355.
[Mumby 1980] Mumby, M.; Traugh, J.A. Multiple forms of phosphoprotein phosphatase from rabbit reticulocytes (1980), Biochim. Biophys. Acta, 611, 342-350.
[Titanji 1977] Titanji, V.P.K. Purification and properties of a phosphoprotein phosphatase from rat liver (1977), Biochim. Biophys. Acta, 481, 140-151.
[Zhou 1993] Zhou, S.; Clemens, J.C.; Hakes, D.J.; Barford, D.; Dixon, J.E. Expression, purification, crystallization, and biochemical characterization of a recombinant protein phosphatase (1993), J. Biol. Chem., 268, 17754-17761.
[Barik 1993] Barik, S. Expression and biochemical properties of a protein serine/threonine phosphatase encoded by bacteriophage lambda (1993), Proc. Natl. Acad. Sci. USA, 90, 10633-10637.
[Nishimura 1995] Nishimura, M.; Uyeda, K. Purification and characterization of a novel xylulose 5-phosphate-activated protein phosphatase catalyzing dephosphorylation of fructose-6-phosphate,2-kinase:fructose-2,6-bisphosphatase (1995), J. Biol. Chem., 270, 26341-26346.
[Szöör 1995] Szöör, B.; Feher, Z.; Bako, E.; Erdödi, F.; Szabo, G.; Gergely, P.; Dombradi, V. Isolation and characterization of the catalytic subunit of protein phosphatase 2A from Neurospora crassa (1995), Comp. Biochem. Physiol. B, 112, 515-522.
[Brooks 1996] Brooks, S.P.J.; Storey, K.B. Purification and characterization of a protein phosphatase that dephosphorylates pyruvate kinase in an anoxia tolerant animal (1996), Biochem. Mol. Biol. Int., 38, 1223-1234.
[Oh 1997] Oh, J.S.; Hwang, I.S.; Choi, M.U. Purification and characterization of protein phosphatase 2C from rat liver (1997), J. Biochem. Mol. Biol., 30, 222-228.
[Sayed 1997] Sayed, S.B.; Whitehouse, B.J.; Jones, P.M. Phosphoserine/threonine phosphatases in the rat adrenal cortex: a role in the control of steroidogenesis? (1997), J. Endocrinol., 154, 449-458.
[Solow 1997] Solow, B.; Young, J.C.; Kennelly, P.J. Gene cloning and expression and characterization of a toxin-sensitive protein phosphatase from the methanogenic archaeon Methanosarcina thermophila TM-1 (1997), J. Bacteriol., 179, 5072-5075.
[Klumpp 1998] Klumpp, S.; Selke, D.; Fischer, D.; Baumann, A.; Muller, F.; Thanos, S. Protein phosphatase type-2C isozymes present in vertebrate retinae: purification, characterization, and localization in photoreceptors (1998), J. Neurosci. Res., 51, 328-338.
[Andrioli 2003] Andrioli, L.P.; Zaini, P.A.; Viviani, W.; Da Silva, A.M. Dictyostelium discoideum protein phosphatase-1 catalytic subunit exhibits distinct biochemical properties (2003), Biochem. J., 373, 703-711.
[Awotunde 2000] Awotunde, O.S.; Sugajska, E.; Zolnierowicz, S.; Muszynska, G. Characterisation of two protein phosphatase 2A holoenzymes from maize seedlings (2000), Biochim. Biophys. Acta, 1480, 65-76.
[Stubbs 2001] Stubbs, M.D.; Tran, H.T.; Atwell, A.J.; Smith, C.S.; Olson, D.; Moorhead, G.B. Purification and properties of Arabidopsis thaliana type 1 protein phosphatase (PP1) (2001), Biochim. Biophys. Acta, 1550, 52-63.
[Swiatek 2000] Swiatek, W.; Sugajska, E.; Lankiewicz, L.; Hemmings, B.A.; Zolnierowicz, S. Biochemical characterization of recombinant subunits of type 2A protein phosphatase overexpressed in Pichia pastoris (2000), Eur. J. Biochem., 267, 5209-5216.
[Zabrocki 2002] Zabrocki, P.; Swiatek, W.; Sugajska, E.; Thevelein, J.M.; Wera, S.; Zolnierowicz, S. The Saccharomyces cerevisiae type 2A protein phosphatase Pph22p is biochemically different from mammalian PP2A (2002), Eur. J. Biochem., 269, 3372-3382.
[Pilecki 2000] Pilecki, M.; Grzyb, A.; Zien, P.; Sekula, O.; Szyszka, R. Yeast protein phosphatase active with acidic ribosomal proteins (2000), J. Basic Microbiol., 40, 251-260.
[Nakai 1974] Nakai, C.; Thomas, J.A. Properties of a phosphoprotein phosphatase from bovine heart with activity on glycogen synthase, phosphorylase, and histone (1974), J. Biol. Chem., 249, 6459-6467.
[Takezawa 2003] Takezawa, D. Characterization of a novel plant PP2C-like protein Ser/Thr phosphatase as a calmodulin-binding protein (2003), J. Biol. Chem., 278, 38076-38083.
[Hallaway 2000] Hallaway, B.J.; O'Kane, D.J. Chemiluminescence assay of serum alkaline phosphatase and phosphoprotein phosphatases (2000), Methods Enzymol., 305, 391-401.
[Cheng 2001] Cheng, L.Y.; Wang, J.Z.; Gong, C.X.; Pei, J.J.; Zaidi, T.; Grundke-Iqbal, I.; Iqbal, K. Multiple forms of phosphatase from human brain: isolation and partial characterization of affi-gel blue nonbinding phosphatase activities (2001), Neurochem. Res., 26, 425-438.
[Cohen 2004] Cohen, P.T.W Overview of protein serine/threonine phosphatases (2004), Topics in Current Genetics (Arino, J. , Alexander, D. R. Eds. ) Springer, 5, 1-20.
[Hilioti 2004] Hilioti, Z.; Cunningham, K.W. Calcineurin: roles of the Ca2+/calmodulin-dependent protein phosphatase in diverse eukaryotes (2004), Topics in Current Genetics (Arino, J. , Alexander, D. R. Eds. ) Springer, 5, 73-90.
[Plummer 2005] Plummer, G.; Perreault, K.R.; Holmes, C.F.; Posse De Chaves, E.I. Activation of serine/threonine protein phosphatase-1 is required for ceramide-induced survival of sympathetic neurons (2005), Biochem. J., 385, 685-693.
[Yamaguchi 2005] Yamaguchi, H.; Minopoli, G.; Demidov, O.N.; Chatterjee, D.K.; Anderson, C.W.; Durell, S.R.; Appella, E. Substrate specificity of the human protein phosphatase 2Cdelta, Wip1 (2005), Biochemistry, 44, 5285-5294.
[Hall 2006] Hall, D.D.; Feekes, J.A.; Arachchige Don, A.S.; Shi, M.; Hamid, J.; Chen, L.; Strack, S.; Zamponi, G.W.; Horne, M.C.; Hell, J.W. Binding of protein phosphatase 2A to the L-type calcium channel Cav1.2 next to Ser1928, its main PKA site, is critical for Ser1928 dephosphorylation (2006), Biochemistry, 45, 3448-3459.
[Gallego 2005] Gallego, M.; Virshup, D.M. Protein serine/threonine phosphatases: life, death, and sleeping (2005), Curr. Opin. Cell Biol., 17, 197-202.
[Yang 2005] Yang, J.; Roe, S.M.; Cliff, M.J.; Williams, M.A.; Ladbury, J.E.; Cohen, P.T.; Barford, D. Molecular basis for TPR domain-mediated regulation of protein phosphatase 5 (2005), EMBO J., 24, 1-10.
[Haneda 2004] Haneda, M.; Kojima, E.; Nishikimi, A.; Hasegawa, T.; Nakashima, I.; Isobe, K. Protein phosphatase 1, but not protein phosphatase 2A, dephosphorylates DNA-damaging stress-induced phospho-serine 15 of p53 (2004), FEBS Lett., 567, 171-174.
[Cohen 2005] Cohen, P.T.; Philp, A.; Vazquez-Martin, C. Protein phosphatase 4 - from obscurity to vital functions (2005), FEBS Lett., 579, 3278-3286.
[Gibbons 2005] Gibbons, J.A.; Weiser, D.C.; Shenolikar, S. Importance of a surface hydrophobic pocket on protein phosphatase-1 catalytic subunit in recognizing cellular regulators (2005), J. Biol. Chem., 280, 15903-15911.
[Lai 2005] Lai, S.M.; Le Moual, H. PrpZ, a Salmonella enterica serovar typhi serine/threonine protein phosphatase 2C with dual substrate specificity (2005), Microbiology, 151, 1159-1167.
[Gentile 2006] Gentile, S.; Darden, T.; Erxleben, C.; Romeo, C.; Russo, A.; Martin, N.; Rossie, S.; Armstrong, D.L. Rac GTPase signaling through the PP5 protein phosphatase (2006), Proc. Natl. Acad. Sci. USA, 103, 5202-5206.
[Yamaguchi 2006] Yamaguchi, H.; Durell, S.R.; Feng, H.; Bai, Y.; Anderson, C.W.; Appella, E. Development of a substrate-based cyclic phosphopeptide inhibitor of protein phosphatase 2Cdelta, Wip1 (2006), Biochemistry, 45, 13193-13202.
[Belakavadi 2007] Belakavadi, M.; Prabhakar, B.T.; Salimath, B.P. Purification and characterization of butyrate-induced protein phosphatase involved in apoptosis of Ehrlich ascites tumor cells (2007), Biochim. Biophys. Acta, 1770, 39-47.
[Avci 2007] Avci, C.B.; Sahin, F.; Gunduz, C.; Selvi, N.; Aydin, H.H.; Oktem, G.; Topcuoglu, N.; Saydam, G. Protein phosphatase 2A (PP2A) has a potential role in CAPE-induced apoptosis of CCRF-CEM cells via effecting human telomerase reverse transcriptase activity (2007), Hematology, 12, 519-525.
[Jideama 2006] Jideama, N.M.; Crawford, B.H.; Hussain, A.K.; Raynor, R.L. Dephosphorylation specificities of protein phosphatase for cardiac troponin I, troponin T, and sites within troponin T (2006), Int. J. Biol. Sci., 2, 1-9.
[Dai 2006] Dai, J.; Zhang, J.; Sun, Y.; Wu, Q.; Sun, L.; Ji, C.; Gu, S.; Feng, C.; Xie, Y.; Mao, Y. Characterization of a novel human protein phosphatase 2C family member, PP2Ckappa (2006), Int. J. Mol. Med., 17, 1117-1123.
[Kajino 2006] Kajino, T.; Ren, H.; Iemura, S.; Natsume, T.; Stefansson, B.; Brautigan, D.L.; Matsumoto, K.; Ninomiya-Tsuji, J. Protein phosphatase 6 down-regulates TAK1 kinase activation in the IL-1 signaling pathway (2006), J. Biol. Chem., 281, 39891-39896.
[Ricotta 2008] Ricotta, D.; Hansen, J.; Preiss, C.; Teichert, D.; Hoening, S. Characterization of a protein phosphatase 2A holoenzyme (PP2A) that dephosphorylates the clathrin adaptors AP-1 and AP-2 (2008), J. Biol. Chem., 283, 5510-551.
[Tao 2006] Tao, G.Z.; Toivola, D.M.; Zhou, Q.; Strnad, P.; Xu, B.; Michie, S.A.; Omary, M.B. Protein phosphatase-2A associates with and dephosphorylates keratin 8 after hyposmotic stress in a site- and cell-specific manner (2006), J. Cell Sci., 119, 1425-1432.
[Rogers 2006] Rogers, J.P.; Beuscher, A.E.; Flajolet, M.; McAvoy, T.; Nairn, A.C.; Olson, A.J.; Greengard, P. Discovery of protein phosphatase 2C inhibitors by virtual screening (2006), J. Med. Chem., 49, 1658-1667.
[Liu 2006] Liu, C.W.; Wang, R.H.; Berndt, N. Protein phosphatase 1alpha activity prevents oncogenic transformation (2006), Mol. Carcinog., 45, 648-656.
[Foley 2007] Foley, T.D.; Petro, L.A.; Stredny, C.M.; Coppa, T.M. Oxidative inhibition of protein phosphatase 2A activity: role of catalytic subunit disulfides (2007), Neurochem. Res., 32, 1957-1964.
[Eichhorn 2009] Eichhorn, P.J.; Creyghton, M.P.; Bernards, R. Protein phosphatase 2A regulatory subunits and cancer (2009), Biochim. Biophys. Acta, 1795, 1-15.
[Wang 2008a] Wang, K.; Song, Y.; Chen, D.B.; Zheng, J. Protein phosphatase 3 differentially modulates vascular endothelial growth factor- and fibroblast growth factor 2-stimulated cell proliferation and signaling in ovine fetoplacental artery endothelial cells (2008), Biol. Reprod., 79, 704-710.
[Golden 2008b] Golden, T.; Swingle, M.; Honkanen, R.E. The role of serine/threonine protein phosphatase type 5 (PP5) in the regulation of stress-induced signaling networks and cancer (2008), Cancer Metastasis Rev., 27, 169-178.
[Yi 2008] Yi, K.D.; Simpkins, J.W. Protein phosphatase 1, protein phosphatase 2A, and calcineurin play a role in estrogen-mediated neuroprotection (2008), Endocrinology, 149, 5235-5243.
[Xie 2009] Xie, X.J.; Huang, W.; Xue, C.Z.; Wei, Q. The nonconserved N-terminus of protein phosphatase 2B confers its properties to protein phosphatase 1 (2009), IUBMB Life, 61, 178-183.
[Gushiken 2008] Gushiken, F.C.; Patel, V.; Liu, Y.; Pradhan, S.; Bergeron, A.L.; Peng, Y.; Vijayan, K.V. Protein phosphatase 2A negatively regulates integrin alpha(IIb)beta(3) signaling (2008), J. Biol. Chem., 283, 12862-12869.
[Kang 2009] Kang, Y.; Lee, J.H.; Hoan, N.N.; Sohn, H.M.; Chang, I.Y.; You, H.J. Protein phosphatase 5 regulates the function of 53BP1 after NCS-induced DNA damage (2009), J. Biol. Chem., 284, 9845-9853.
[Yoo 2008] Yoo, S.J.; Jimenez, R.H.; Sanders, J.A.; Boylan, J.M.; Brautigan, D.L.; Gruppuso, P.A. The alpha4-containing form of protein phosphatase 2A in liver and hepatic cells (2008), J. Cell. Biochem., 105, 290-300.
[Zhao 2008] Zhao, J.; Wu, H.W.; Chen, Y.J.; Tian, H.P.; Li, L.X.; Han, X.; Guo, J. Protein phosphatase 2A-negative regulation of the protective signaling pathway of Ca2+/CaM-dependent ERK activation in cerebral ischemia (2008), J. Neurosci. Res., 86, 2733-2745.
[Qadota 2008] Qadota, H.; McGaha, L.A.; Mercer, K.B.; Stark, T.J.; Ferrara, T.M.; Benian, G.M. A novel protein phosphatase is a binding partner for the protein kinase domains of UNC-89 (obscurin) in Caenorhabditis elegans (2008), Mol. Biol. Cell, 19, 2424-2432.
[Baldwin 2008] Baldwin, J.C.; Karthikeyan, A.S.; Cao, A.; Raghothama, K.G. Biochemical and molecular analysis of LePS2;1: a phosphate starvation induced protein phosphatase gene from tomato (2008), Planta, 228, 273-280.
[Traweger 2008] Traweger, A.; Wiggin, G.; Taylor, L.; Tate, S.A.; Metalnikov, P.; Pawson, T. Protein phosphatase 1 regulates the phosphorylation state of the polarity scaffold Par-3 (2008), Proc. Natl. Acad. Sci. USA, 105, 10402-10407.
[Wang 2008c] Wang, B.; Zhang, P.; Wei, Q. Recent progress on the structure of Ser/Thr protein phosphatases (2008), Sci. China C Life Sci., 51, 487-494.
[Cheng 2009] Cheng, W.H.; Chiang, M.H.; Hwang, S.G.; Lin, P.C. Antagonism between abscisic acid and ethylene in Arabidopsis acts in parallel with the reciprocal regulation of their metabolism and signaling pathways (2009), Plant Mol. Biol., 71, 61-80.
[Ryan 2009] Ryan, K.; Khleborodova, A.; Pan, J.; Ryan, X.P. Small molecule activators of pre-mRNA 3 cleavage (2009), RNA, 15, 483-492.
[Matta 2008] Matta, C.; Fodor, J.; Szijgyarto, Z.; Juhasz, T.; Gergely, P.; Csernoch, L.; Zakany, R. Cytosolic free Ca2+ concentration exhibits a characteristic temporal pattern during in vitro cartilage differentiation: a possible regulatory role of calcineurin in Ca-signalling of chondrogenic cells (2008), Cell Calcium, 44, 310-323.
[Thaci 2010] Thaci, D.; Salgo, R. Malignancy concerns of topical calcineurin inhibitors for atopic dermatitis: facts and controversies (2010), Clin. Dermatol., 28, 52-56.
[Tanuma 2008] Tanuma, N.; Kim, S.E.; Beullens, M.; Tsubaki, Y.; Mitsuhashi, S.; Nomura, M.; Kawamura, T.; Isono, K.; Koseki, H.; Sato, M.; Bollen, M.; Kikuchi, K.; Shima, H. Nuclear inhibitor of protein phosphatase-1 (NIPP1) directs protein phosphatase-1 (PP1) to dephosphorylate the U2 small nuclear ribonucleoprotein particle (snRNP) component, spliceosome-associated protein 155 (Sap155) (2008), J. Biol. Chem., 283, 35805-35814.
[Eto 2009] Eto, M. Regulation of cellular protein phosphatase-1 (PP1) by phosphorylation of the CPI-17 family, C-kinase-activated PP1 inhibitors (2009), J. Biol. Chem., 284, 35273-35277.
[Kilili 2010] Kilili, G.K.; Kyriakis, J.M. Mammalian Ste20-like kinase (Mst2) indirectly supports Raf-1/ERK pathway activity via maintenance of protein phosphatase-2A catalytic subunit levels and consequent suppression of inhibitory Raf-1 phosphorylation (2010), J. Biol. Chem., 285, 15076-15087.
[Erdmann 2010] Erdmann, F.; Weiwad, M.; Kilka, S.; Karanik, M.; Paetzel, M.; Baumgrass, R.; Liebscher, J.; Fischer, G. The novel calcineurin inhibitor CN585 has potent immunosuppressive properties in stimulated human T cells (2010), J. Biol. Chem., 285, 1888-1898.
[Smit 2008] Smit, N.P.; Van Rossum, H.H.; Romijn, F.P.; Sellar, K.J.; Breetveld, M.; Gibbs, S.; Van Pelt, J. Calcineurin activity and inhibition in skin and (epi)dermal cell cultures (2008), J. Invest. Dermatol., 128, 1686-1690.
[Zuo 2010] Zuo, Y.; Selvakumar, P.; Sharma, R.K. Molecular cloning and biochemical characterization of bovine retina calcineurin (2010), Mol. Cell. Biochem., 333, 73-82.
[Baczkowska 2009] Baczkowska, T.; Durlik, M. Calcineurin inhibitor sparing immunosuppressive regimens in kidney allograft recipients (2009), Pol. Arch. Med. Wewn., 119, 318-325.
[Kennelly 1993] Kennelly, P.J.; Oxenrider, K.A.; Leng, J.; Cantwell, J.S.; Zhao, N. Identification of a serine/threonine-specific protein phosphatase from the archaebacterium Sulfolobus solfataricus (1993), J. Biol. Chem., 268, 6505-6510.
[Oxenrider 1993] Oxenrider, K.A.; Kennelly, P.J. A protein-serine phosphatase from the halophilic archaeon Haloferax volcanii (1993), Biochem. Biophys. Res. Commun., 194, 1330-1335.
[Mai 1998] Mai, B.; Frey, G.; Swanson, R.V.; Mathur, E.J.; Stetter, K.O. Molecular cloning and functional expression of a protein-serine/threonine phosphatase from the hyperthermophilic archaeon Pyrodictium abyssi TAG11 (1998), J. Bacteriol., 180, 4030-4035.
[Rubiolo 2012] Rubiolo, J.A.; Lopez-Alonso, H.; Alfonso, A.; Vega, F.V.; Vieytes, M.R.; Botana, L.M. Characterization and activity determination of the human protein phosphatase 2A catalytic subunit alpha expressed in insect larvae (2012), Appl. Biochem. Biotechnol., 167, 918-928.
[Zhang 2013] Zhang, M.; Yogesha, S.D.; Mayfield, J.E.; Gill, G.N.; Zhang, Y. Viewing serine/threonine protein phosphatases through the eyes of drug designers (2013), FEBS J., 280, 4739-4760.
[Peti 2013] Peti, W.; Nairn, A.C.; Page, R. Structural basis for protein phosphatase 1 regulation and specificity (2013), FEBS J., 280, 596-611.
[Haeseleer 2013] Haeseleer, F.; Sokal, I.; Gregory, F.D.; Lee, A. Protein phosphatase 2A dephosphorylates CaBP4 and regulates CaBP4 function (2013), Invest. Ophthalmol. Vis. Sci., 54, 1214-1226.
[Taira 2013] Taira, J.; Kida, Y.; Kuwano, K.; Higashimoto, Y. Protein phosphatase 2A dephosphorylates phosphoserines in nucleocytoplasmic shuttling and secretion of high mobility group box 1 (2013), J. Biochem., 154, 299-308.
[Ilinykh 2014] Ilinykh, P.A.; Tigabu, B.; Ivanov, A.; Ammosova, T.; Obukhov, Y.; Garron, T.; Kumari, N.; Kovalskyy, D.; Platonov, M.O.; Naumchik, V.S.; Freiberg, A.N.; Nekhai, S.; Bukreyev, A. Role of protein phosphatase 1 in dephosphorylation of Ebola virus VP30 protein and its targeting for the inhibition of viral transcription (2014), J. Biol. Chem., 289, 22723-22738.
[Chen 2014] Chen, J.; Hu, R.; Zhu, Y.; Shen, G.; Zhang, H. Arabidopsis thaliana phosphotyrosyl phosphatase activator is essential for protein phosphatase 2A holoenzyme assembly and plays important roles in hormone signaling, salt stress response, and plant development (2014), Plant Physiol., 166, 1519-1534.
[Peti 2015] Peti, W.; Page, R. Strategies to make protein serine/threonine (PP1, calcineurin) and tyrosine phosphatases (PTP1B) druggable Achieving specificity by targeting substrate and regulatory protein interaction sites (2015), Bioorg. Med. Chem., 23, 2781-2785 .
[Li 2018] Li, H.; Yang, D.; Ning, S.; Xu, Y.; Yang, F.; Yin, R.; Feng, T.; Han, S.; Guo, L.; Zhang, P.; Qu, W.; Guo, R.; Song, C.; Xiao, P.; Zhou, C.; Xu, Z.; Sun, J.P.; Yu, X. Switching of the substrate specificity of protein tyrosine phosphatase N12 by cyclin-dependent kinase 2 phosphorylation orchestrating 2 oncogenic pathways (2018), FASEB J., 32, 73-82 .
[Rajagopalan 2018] Rajagopalan, K.; Dworkin, J. Identification and biochemical characterization of a novel protein phosphatase 2C-like Ser/Thr phosphatase in Escherichia coli (2018), J. Bacteriol., 200, e00225-18 .
[Menegatti 2015] Menegatti, A.C.O.; Vernal, J.; Terenzi, H. The unique serine/threonine phosphatase from the minimal bacterium Mycoplasma synoviae biochemical characterization and metal dependence (2015), J. Biol. Inorg. Chem., 20, 61-75 .
[Hoffman 2017] Hoffman, A.; Taleski, G.; Sontag, E. The protein serine/threonine phosphatases PP2A, PP1 and calcineurin A triple threat in the regulation of the neuronal cytoskeleton (2017), Mol. Cell. Neurosci., 84, 119-131 .
[Calvayrac 2018] Calvayrac, O.; Pradines, A.; Favre, G. RHOB expression controls the activity of serine/threonine protein phosphatase PP2A to modulate mesenchymal phenotype and invasion in non-small cell lung cancers (2018), Small GTPases, 9, 339-344 .